Pathway: heme A biosynthesis
Organism: Mus musculus (Mouse)

Class: Porphyrin-containing compound metabolism

Sub-pathway: heme A from heme O
Step 1 of 1: Heme A synthase COX15, gene Cox15, UniProt Q8BJ03, EC 1.17.99.9
  Fe(II)-heme o + 2 A + H2O => Fe(II)-heme a + 2 AH2 [RHEA:63388]
  Cofactors: heme b
  Location: Mitochondrion inner membrane; Multi-pass membrane protein
  Evidence for the pathway: by similarity
